Ctbp2 (MGI:MGI:1201686)
Organism: Mus musculus
Type: Gene Ontology causal activity model

Annotated activities:
- Ctbp2 has chromatin binding [direct assay: PMID 23775127]
- Ctbp2 acts causally upstream of or within positive regulation of transcription by RNA polymerase II (input Crabp2; input Hoxb5; input Cyp26a1) [mutant phenotype: PMID 23775127]
- Ctbp2 acts causally upstream of or within positive regulation of retinoic acid receptor signaling pathway [mutant phenotype, sequence orthology: GO_REF:0000008, PMID 23775127]
- Ctbp2 acts causally upstream of or within positive regulation of transcription by RNA polymerase II [genetic interaction, sequence orthology: GO_REF:0000008, PMID 23775127]
- Ctbp2 acts causally upstream of or within negative regulation of DNA-templated transcription [physical interaction: PMID 12444977]
- Ctbp2 acts causally upstream of or within cellular response to leukemia inhibitory factor [expression pattern: PMID 20439489]
- Ctbp2 acts causally upstream of or within positive regulation of chromatin binding (primary input Ep300) [mutant phenotype: PMID 23775127]
- Ctbp2 has nuclear receptor binding; input Rxra [physical interaction: PMID 23775127]
- Ctbp2 has protein binding; input Zfpm1 [physical interaction: PMID 11940669]
- Ctbp2 has protein binding; input Trps1 [physical interaction: PMID 12444977]
- Ctbp2 has transcription coactivator activity [genetic interaction: PMID 23775127]
- Ctbp2 has transcription corepressor activity [direct assay, physical interaction: PMID 10567582, PMID 12444977]
Other statements:
- Ctbp2 (located in ribbon synapse) [direct assay: PMID 19932743]
- Ctbp2 (located in synapse (part of retina)) [direct assay: PMID 20368623]